Relations of Homo sapiens LIMA1 in Comparative Toxicogenomics Database, through Pathway Commons
Gene-to-gene relations here were derived automatically, often by joining two papers through a shared chemical. They need not mean that one gene acts on the other.

LIMA1 has its expression controlled by FGF2 [PMID 37664457]; NOG [PMID 27188386]; TGFB1 [PMID 30165855].
LIMA1 has its state changed by AQP7 [PMID 11972053, 32406909]; AQP9 [PMID 11972053, 19341753, 32406909]; AS3MT [PMID 28537708, 32406909]; CTSL [PMID 23968587, 32406909]; GSTO1 [PMID 16930657, 32406909]; OGA; PNP [PMID 12928150, 19248796, 32406909]; SLCO1B1 [PMID 16479312, 32406909].
LIMA1 is affected by (-)-demecolcine [PMID 23649840]; 17beta-estradiol [PMID 22574217, 30165855, 31614463]; 2,2',4,4'-Tetrabromodiphenyl ether [PMID 31675489]; 2,4,6-tribromophenol [PMID 31675489]; 2,4-dibromophenyl 2,4,6-tribromophenyl ether [PMID 31675489]; 3,3',5,5'-tetrabromobisphenol A [PMID 31675489]; 3-methylcholanthrene [PMID 20348232]; 4,4'-sulfonyldiphenol [PMID 31601247]; Bisphenol B [PMID 34186270]; CGP 52608 [PMID 28238834]; Copper [PMID 20971185]; Cuprizon [PMID 34122009]; Delta(9)-tetrahydrocannabinol [PMID 29691375]; FR900359 [PMID 37730182]; Gold [PMID 25523186]; Lactic Acid [PMID 30851411]; N(alpha)-methyl-L-tryptophan [PMID 31054353]; Silver [PMID 28959546]; Vincristine [PMID 23649840]; acrolein [PMID 32699268, 32845096]; all-trans-retinoic acid [PMID 16951191, 21934132]; alpha phellandrene [PMID 25075043]; alpha-pinene [PMID 32699268]; arsenite(3-) [PMID 32406909]; atrazine [PMID 22378314].
LIMA1 is affected by avobenzone [PMID 31016361]; benzatropine [PMID 34122009]; benzo[a]pyrene [PMID 17879257, 19770486, 20064835, 20106945, 21632981, 22228805 and 3 more]; benzo[e]pyrene [PMID 30157460]; bis(2-ethylhexyl) phthalate [PMID 31163220]; bisphenol A [PMID 29275510, 29718440, 30816183, 31675489, 32528016, 33376534 and 1 more]; bisphenol F [PMID 34186270]; bortezomib [PMID 20977926]; butan-1-ol [PMID 29432896]; caffeine [PMID 35688186]; chloropicrin [PMID 26352163, 28476498]; cisplatin [PMID 27392435]; cobalt dichloride [PMID 19320972, 24386269]; copper(II) oxide [PMID 25470785]; copper(II) sulfate [PMID 19549813, 19789285]; cosmetic [PMID 33325755]; coumarin [PMID 35688186]; coumestrol [PMID 19167446]; crocidolite asbestos [PMID 18687144]; cyclosporin A [PMID 20106945, 25562108]; decabromodiphenyl ether [PMID 31675489]; dorsomorphin [PMID 27188386]; doxorubicin [PMID 29803840]; entinostat [PMID 27188386]; enzyme inhibitor [PMID 23301498].
LIMA1 is affected by flame retardant [PMID 33325755]; gallic acid [PMID 34408198]; geldanamycin [PMID 26705709]; hexadecanoic acid [PMID 28073184]; hydrogen peroxide [PMID 20044591]; isobutanol [PMID 29432896]; ivermectin [PMID 32959892]; methapyrilene [PMID 30157460]; methyl methanesulfonate [PMID 23649840]; methylmercury chloride [PMID 28001369]; ozone [PMID 32699268, 32845096]; paracetamol [PMID 21420995]; perfluorooctanoic acid [PMID 26879310, 33325755]; phenobarbital [PMID 19159669]; phenylmercury acetate [PMID 26272509, 27188386]; phytoestrogen [PMID 33325755]; plasticiser [PMID 33325755]; progesterone [PMID 18037150, 20864642]; quercetin [PMID 21632981]; ribonucleotide; silicon dioxide [PMID 25895662]; sulforaphane [PMID 31838189]; thimerosal [PMID 27188386]; torcetrapib [PMID 23228038]; trichloroethene [PMID 26018768].
LIMA1 is affected by trichostatin A [PMID 24935251, 26272509, 27188386, 28542535]; tunicamycin [PMID 22378314]; valproic acid [PMID 23179753, 25979313, 28001369]; volatile organic compound [PMID 32699268].
LIMA1 is in a complex with AHR; G3BP1; RORA.